# N,N-dimethyl phenylurea N-demethylase
EC 1.14.15.38
Class: Oxidoreductases > Acting on paired donors, with incorporation or reduction of molecular oxygen > With reduced iron-sulfur protein as one donor, and incorporation of one atom of oxygen into the other donor
Systematic name: N,N-dimethyl-N'-phenylurea compound,NAD(P)H:oxygen oxidoreductase (formaldehyde-forming)
Also called: pdmAB (gene names)

Reaction
- an N,N-dimethyl-N'-phenylurea compound + 2 reduced ferredoxin [iron-sulfur] cluster + 2 H+ + O2 = an N-methyl-N'-phenylurea compound + formaldehyde + 2 oxidized ferredoxin [iron-sulfur] cluster + H2O

Reactions in KEGG
- N,N-Dimethyl-N'-phenylurea compound + Reduced ferredoxin + Oxygen + H+ <=> N-Methyl-N'-phenylurea compound + Oxidized ferredoxin + Formaldehyde + H2O (R12673)

Substrates
- N,N-dimethyl-N'-phenylurea compound; reduced ferredoxin [iron-sulfur] cluster; H+; O2

Products
- N-methyl-N'-phenylurea compound; formaldehyde; oxidized ferredoxin [iron-sulfur] cluster; H2O

Comment
- The enzyme, found in members of the Sphingobium genus, initiates the degradation of N,N-dimethyl-phenylurea herbicides by mono-N-demethylation. The catalytic unit contains a Rieske [2Fe-2S] iron-sulfur cluster, and catalyses the monooxygenation of a methyl group. The resulting N-methoxyl group is unstable and decomposes spontaneously to form formaldehyde. The enzyme associates with additional proteins (a reductase and a [3Fe-4S] type ferredoxin) that are involved in the transfer of electrons from NAD(P)H to the active site.

Orthologs
- N,N-dimethyl phenylurea N-demethylase beta subunit (pdmB, K24703)
- N,N-dimethyl phenylurea N-demethylase alpha subunit (pdmA, K24702)

History
- EC 1.14.15.38 created 2020

References
- Gu T et al. The novel bacterial N-demethylase PdmAB is responsible for the initial step of N,N-dimethyl-substituted phenylurea herbicide degradation. Appl Environ Microbiol 79:7846-56 (2013) PMID:24123738
